C1a-C1a:C1c+*-*+C2c:*-*; C1a-C1b:*-O2b:C1c-C2b; C1c-C2b:C1a-*:C1a+C2y-C1b+C2c; C2x-C2a:C2y-*:C2y-C2y; C2y-C1y:*-*:C1x+C1z+C2y-C1b+C1z+C2y; C2y-C2c:C2x+*-*+C1a:C1c+C1x-C2b+C1b
KEGG reaction class RC01498 (atom-type changes at the reaction centre, the different atoms and the matched atoms)

Substrate-product pairs:
* Palustradiene / Copalyl diphosphate

Reactions:
* Copalyl diphosphate <=> Palustradiene + Diphosphate (R06304)

Pathways:
* Diterpenoid biosynthesis (rn00904)
* Biosynthesis of secondary metabolites (rn01110)

Orthologs:
* levopimaradiene/copalyl diphosphate synthase [EC:4.2.3.32 5.5.1.12] (K14041)
* levopimaradiene/neoabietadiene/copalyl diphosphate synthase [EC:4.2.3.32 4.2.3.132 5.5.1.12] (K19571)
